A KEGG ortholog group

[Reactions catalysed]
- UDP-glucose + Protopanaxadiol <=> UDP + (20S)-Ginsenoside Rh2 (R12383)
- UDP-glucose + Ginsenoside C-K <=> UDP + Ginsenoside F2 (R12384)

[Pathways]
- Biosynthesis of various plant secondary metabolites (map00999)
- Biosynthesis of secondary metabolites (map01110)

[Functional classification]
- KEGG Orthology (KO) > Brite Hierarchies > Protein families: metabolism > Glycosyltransferases
- Enzymes > 2. Transferases > 2.4  Glycosyltransferases > 2.4.1  Hexosyltransferases > 2.4.1.364  this ortholog
- Glycosyltransferases > Others > Hydrophobic molecule

Name of this ortholog: protopanaxadiol-type ginsenoside 3-O-glucosyltransferase
KEGG ortholog K23521
Symbol: UGT74AE2
EC: 2.4.1.364

[Cross-references]
- CAZy: GT1

[References]
- Jung SC et al. Two ginseng UDP-glycosyltransferases synthesize ginsenoside Rg3 and Rd. Plant Cell Physiol 55:2177-88 (2014) doi:10.1093/pcp/pcu147
